L-serine biosynthesis in Ralstonia pickettii (strain 12J)

Class: Amino-acid biosynthesis

Sub-pathway: L-serine from 3-phospho-D-glycerate
Step 2 of 3: Phosphoserine aminotransferase, gene serC (Rpic_0773), UniProt B2U882, EC 2.6.1.52
  O-phospho-L-serine + 2-oxoglutarate = 3-phosphooxypyruvate + L-glutamate [RHEA:14329]
  4-(phosphooxy)-L-threonine + 2-oxoglutarate = (R)-3-hydroxy-2-oxo-4-phosphooxybutanoate + L-glutamate [RHEA:16573]
  Cofactors: pyridoxal 5'-phosphate
  Location: Cytoplasm
  Evidence for the pathway: by sequence model
